Text mining of the figure suggests these Homo sapiens genes: DNM1, PDK1, KLF5

Caption: Schematic representation of DNM1-driven CRC progression. KLF5 acts as an upstream transcription factor that positively regulates DNM1 expression. DNM1 activated the PI3K/Akt pathway, inducing EMT and oncogenic phenotypes (proliferation, migration, and invasion). Pharmacological inhibition (LY294002) or activation (SC79) of PI3K/Akt signaling reversed DNM1-mediated effects
Paper: Dynamin 1 promotes colorectal cancer progression by activating the PI3K/Akt signaling pathway. Rui Chen, et al. J Transl Med. 2026;24(NA). PMC12903489, F7
Pathway figure: DNM1-driven CRC progression
